EC 2.1.1.348: mRNA m6A methyltransferase (BRENDA) (part 2 of 2)

Expression:
- down-regulated (m6A methyltransferases METTL3 mRNA is decreased in responses to heat shock stress in HepG2 cells); Homo sapiens [Yu 2018]
- up-regulated (hepatitis B X-interacting protein (HBXIP) up-regulates METTL3 by suppressing let-7g, in which METTL3 increases HBXIP expression forming a positive feedback loop of HBXIP/let-7g/METTL3/HBXIP, leading to accelerated cell proliferation in breast cancer. Expression of METTL3 is positively related to that of HBXIP in clinical breast cancer tissues); Homo sapiens [Cai 2018]
- up-regulated (m6A level for RNA methylation and the expression level of METTL3 are up-regulated in human osteosarcoma tissues and osteosarcoma cell lines); Homo sapiens [Miao 2019]
- up-regulated (m6A methylated RNA level and its N6-methyladenosine methylase METTL3 are consistently up-regulated in the liver tissues from patients with type 2 diabetes. The m6A methylated RNA and METTL3 levels are up-regulated in mouse with 16 weeks high-fat diet, compared with mice fed a standard chow diet); Mus musculus [Xie 2019]
- up-regulated (the enzyme is significantly up-regulated in human hepatocellular carcinoma and multiple solid tumors); Homo sapiens [Chen 2018]

Localisation:
- nucleus; Homo sapiens, Chlorocebus sabaeus [Liu 2015, Alarcon 2015, Hao 2019]
- nucleus (WTAP, METTL3, and METTL14 are increased and distributed in the nucleus during adipocyte differentiation in 3T3-L1 cells); Mus musculus [Kobayashi 2018]
- nucleus (nuclear speckles. Protein WTAP is required for nuclear speckle localization of METTL3 and METTL14); Homo sapiens [Ping 2014]
- ribosome; Homo sapiens [Lin 2016]
- ribosome (METTL3 associates with ribosomes); Homo sapiens [Lin 2016]

Source tissue:
- 3T3-L1 cell; Mus musculus [Kobayashi 2018]
- A-549 cell; Homo sapiens [Lin 2016, Wanna-Udom 2020]
- adipocyte; Mus musculus [Kobayashi 2018]
- breast cancer cell; Homo sapiens [Cai 2018]
- BxPC-3 cell; Homo sapiens [Xia 2019]
- cardiomyocyte; Mus musculus [Dorn 2019]
- dental pulp (levels of m6A and METTL3 are up-regulated in human dental pulp cells stimulated by lipopolysaccharide); Homo sapiens [Feng 2018]
- H-1299 cell; Homo sapiens [Lin 2016]
- HCT-116 cell; Homo sapiens [Li 2017]
- HEK-293 cell; Homo sapiens [Bartosovic 2017, Selberg 2019]
- HEK-293FT cell; Homo sapiens [Liu 2014]
- HeLa cell; Homo sapiens [Lin 2016, Liu 2014]
- hematopoietic stem cell; Mus musculus [Yao 2018]
- Hep-G2 cell; Homo sapiens [Chen 2018, Yu 2018]
- hippocampus (the abundance of METTL3 in wild-type mouse hippocampus is positively correlated with learning efficacy, and overexpression of METTL3 significantly enhances long-term memory consolidation); Mus musculus [Zhang 2018]
- HPDE6-C7 cell; Homo sapiens [Xia 2019]
- Huh-7 cell; Homo sapiens [Nakano 2020, Chen 2018]
- LC-2/ad cell; Homo sapiens [Wanna-Udom 2020]
- lung adenocarcinoma cell; Homo sapiens [Lin 2016]
- lung cancer cell line; Homo sapiens [Wanna-Udom 2020]
- MDA-MB-231 cell; Homo sapiens [Alarcon 2015]
- mesenchymal stem cell; Homo sapiens [Yu 2020]
- MG-63 cell; Homo sapiens [Miao 2019]
- MHCC97-L cell; Homo sapiens [Chen 2018]
- MiaPaCa-2 cell; Homo sapiens [Xia 2019]
- NCI-H1299 cell; Homo sapiens [Lin 2016]
- NCI-H1792 cell; Homo sapiens [Lin 2016]
- osteoblast; Homo sapiens [Miao 2019]
- pancreatic cancer cell line; Homo sapiens [Xia 2019]
- SAOS-2 cell; Homo sapiens [Miao 2019]
- U2-OS cell; Homo sapiens [Miao 2019]
- Vero cell; Chlorocebus aethiops, Chlorocebus sabaeus [Hao 2019]

Post-translational modification:
- sumoylation (METTL3 is modified by SUMO1 mainly at lysine residues K177, K211, K212 and K215, which can be reduced by an SUMO1-specific protease SENP1. SUMOylation of METTL3 does not alter its stability, localization and interaction with METTL14 and WTAP, but significantly represses its m6A methytransferase activity resulting in the decrease of m6A levels in mRNAs); Homo sapiens [Du 2018]

Variants:
- D377A (the METTL3 mutation completely abolishes enzyme activity); Homo sapiens [Wang 2017]
- D395A (change of the DPPW catalytic motif to APPW in METTL3, abrogates the ability of its complex with wild type METTL14 to methylate RNA); Homo sapiens [Wang 2016a]
- D395A (the METTL3 mutation completely abolishes enzyme activity); Homo sapiens [Wang 2017]
- D395A/A398A (catalytically inactive); Homo sapiens [Lin 2016]
- E192A (change of EPPL to APPL in METTL14, little effect on methylation capacity if wild type METTL3 is present); Homo sapiens [Wang 2016a]
- E532A (the METTL3 mutation completely abolishes enzyme activity); Homo sapiens [Wang 2017]
- H538A (the METTL3 mutation moderately reduces enzyme activity); Homo sapiens [Wang 2017]
- K177R/K211R/K212R/K215R (mutation in subunit METTL3. SUMOylation of the mutant is reduced compared to that of METTL3 wild-type in H1299 stable cell lines); Homo sapiens [Du 2018]
- N539A (the METTL3 mutation completely abolishes enzyme activity); Homo sapiens [Wang 2017]
- N549A (the METTL3 mutation moderately reduces enzyme activity); Homo sapiens [Wang 2017]
- Q550A (the METTL3 mutation moderately reduces enzyme activity); Homo sapiens [Wang 2017]
- R536A (the METTL3 mutation moderately reduces enzyme activity); Homo sapiens [Wang 2017]

Subunits:
- x * about 65000, METTL14, SDS-PAGE; Homo sapiens [Liu 2015]
- x * about 70000, SDS-PAGE; Homo sapiens [Liu 2015]

Crystal structure:
- crystal structures of the complex of Mettl3/Mettl14 methyltransferase domains in apo form as well as with bound S-adenosylmethionine (SAM) or S-adenosylhomocysteine (SAH) in the catalytic site. The heterodimeric complex of methyltransferase domains, combined with CCCH motifs constitute the minimally required regions for creating m6A modifications in vitro. Mettl3 is the catalytically active subunit while Mettl14 plays a structural role critical for substrate recognition; Homo sapiens [Wang 2016a]
- crystal structures of the METTL3-METTL14 heterodimer with methyltransferase domains in the ligand-free, S-adenosyl methionine (AdoMet-)bound and S-adenosyl homocysteine (AdoHcy-)bound states, with resolutions of 1.9, 1.71 and 1.61 A, respectively. Both METTL3 and METTL14 adopt a class I methyltransferase fold and they interact with each other via an extensive hydrogen bonding network, generating a positively charged groove; Homo sapiens [Wang 2016b]
- sitting drop vapor diffusion method, using 18% (w/v) PEG 8000 and 0.1 M sodium citrate, pH 5.7; Homo sapiens [Wang 2017]
- solution structure for the zinc finger domain of catalytic subunit METTL3. The zinc finger domain specifically binds to an RNA containing 5'-GGACU-3' consensus sequence. The zinc finger domain contains two CCCH-type zinc fingers connected by an anti-parallel beta-sheet. The RNA-binding interface comprises basic residues from zinc finger 1 and hydrophobic residues from beta-sheet and zinc finger 2; Homo sapiens [Huang 2018]

Cloning:
- expressed in Sf9 insect cells; Homo sapiens [Liu 2015]
- expression in Escherichia coli; Homo sapiens [Wang 2016a]
- expression in Expi293 cells; Homo sapiens [Li 2016]
- expression in HEK-293 cell; Homo sapiens [Schwartz 2014]
- the METTL3-METTL14 complex is co-expressed in High Five (Trichoplusia ni) insect cells; Homo sapiens [Wang 2017]

Purification:
- anti-Flag M2 affinity gel chromatography and Superdex S200 gel filtration; Homo sapiens [Liu 2015]
- Ni-NTA column chromatography, Source 15Q column chromatography, and Superdex S200 gel filtration; Homo sapiens [Wang 2017]

Application:
- analysis (radioactivity-based assays using 3H-S-adenosyl-L-methionine for kinetic characterization of m6A-RNA modifications by METTL3-14 complex and m6A-RNA demethylase ALKBH5. Assay conditions are suitable for screening for ligands in a 384-well format with Z' factors of 0.78 and 0.77, respectively); Homo sapiens [Li 2016]
- medicine (METTL3 expression is elevated in lung adenocarcinoma and promotes growth, survival, and invasion of human lung cancer cells); Homo sapiens [Lin 2016]
- medicine (enzyme overexpression is associated with poor prognosis of patients with hepatocellular carcinoma); Homo sapiens [Chen 2018]

Names used:
- ALKBH5; Mus musculus [Yue 2015]
- FIP (subunit); Oryza sativa [Zhang 2019]
- FTO; Mus musculus [Yue 2015]
- IME4; Drosophila melanogaster, Saccharomyces cerevisiae [Yue 2015]
- m6A methyltransferase; Chlorocebus sabaeus [Hao 2019]
- m6A MTase; Homo sapiens [Wang 2017]
- m6A RNA methylase methyltransferase-like 3; Mus musculus [Dorn 2019]
- m6A RNA methyltransferase; Oryza sativa [Zhang 2019]
- methyltransferase like 3; Homo sapiens [Nakano 2020, Alarcon 2015]
- methyltransferase-like 14; Homo sapiens [Wang 2017]
- methyltransferase-like 3; Homo sapiens [Cai 2018, Wang 2017]
- METTL14; Mus musculus, Danio rerio, Homo sapiens [Yue 2015, Huang 2018, Liu 2015, Wang 2017]
- METTL3; Mus musculus, Danio rerio, Homo sapiens, Chlorocebus aethiops, Chlorocebus sabaeus [Yue 2015, Ping 2014, Lin 2016, Patil 2016, Huang 2018, Geula 2015, Miao 2019, Xie 2019, Wanna-Udom 2020, Nakano 2020, Cai 2018, Zhang 2018, Dorn 2019, Chen 2018, Liu 2015, Yu 2020, Lee 2019, Wang 2019, Wu 2018, Hao 2019, Xia 2019, Yu 2018]
- METTL3 (also known as MT-A70); Homo sapiens [Wang 2017]
- METTL3 (catalytic subunit of a multi-component enzyme); Homo sapiens [Alarcon 2015]
- MettL3-MettL14 complex; Homo sapiens [Woodcock 2019]
- Mettl3-Mettl14 methyltransferase complex; Mus musculus [Yao 2018]
- METTL3/METTL14; Mus musculus [Kobayashi 2018]
- MTA; Arabidopsis thaliana [Yue 2015]
- MTA2 (subunit); Oryza sativa [Zhang 2019]
- N6-adenosine-methyltransferase; Homo sapiens [Huang 2018]
- RNA m6A methyltransferase; Homo sapiens [Lin 2016, Liu 2015]
- RNA N6-methyladenosine methyltransferase; Oryza sativa [Zhang 2019]
- RNA N6-methyladenosine methyltransferase-like 3; Homo sapiens [Chen 2018]
- YTHDF2; Mus musculus [Yue 2015]

References:
[Yue 2015] Yue, Y.; Liu, J.; He, C. RNA N6-methyladenosine methylation in post-transcriptional gene expression regulation (2015), Genes Dev., 29, 1343-1355 .
[Bartosovic 2017] Bartosovic, M.; Molares, H.C.; Gregorova, P.; Hrossova, D.; Kudla, G.; Vanacova, S. N6-methyladenosine demethylase FTO targets pre-mRNAs and regulates alternative splicing and 3-end processing (2017), Nucleic Acids Res., 45, 11356-11370 .
[Schwartz 2014] Schwartz, S.; Mumbach, M.R.; Jovanovic, M.; Wang, T.; Maciag, K.; Bushkin, G.G.; Mertins, P.; Ter-Ovanesyan, D.; Habib, N.; Cacchiarelli, D.; Sanjana, N.E.; Freinkman, E.; Pacold, M.E.; Satija, R.; Mikkelsen, T.S.; Hacohen, N.; Zhang, F.; Carr, S.A.; Lander, E.S.; Regev, A. Perturbation of m6A writers reveals two distinct classes of mRNA methylation at internal and 5 sites (2014), Cell Rep., 8, 284-296 .
[Ping 2014] Ping, X.L.; Sun, B.F.; Wang, L.; Xiao, W.; Yang, X.; Wang, W.J.; Adhikari, S.; Shi, Y.; Lv, Y.; Chen, Y.S.; Zhao, X.; Li, A.; Yang, Y.; Dahal, U.; Lou, X.M.; Liu, X.; Huang, J.; Yuan, W.P.; Zhu, X.F.; Cheng, T.; Zhao, Y.L.; Wang, X.; Rendtlew Danielsen, J.M.; Liu, F.; Yang, Y.G. Mammalian WTAP is a regulatory subunit of the RNA N6-methyladenosine methyltransferase (2014), Cell Res., 24, 177-189 .
[Li 2016] Li, F.; Kennedy, S.; Hajian, T.; Gibson, E.; Seitova, A.; Xu, C.; Arrowsmith, C.H.; Vedadi, M. A radioactivity-based assay for screening human m6A-RNA methyltransferase, METTL3-METTL14 complex, and demethylase ALKBH5 (2016), J. Biomol. Screen., 21, 290-297 .
[Li 2017] Li, Q.; Li, X.; Tang, H.; Jiang, B.; Dou, Y.; Gorospe, M.; Wang, W. NSUN2-mediated m5C methylation and METTL3/METTL14-mediated m6A methylation cooperatively enhance p21 translation (2017), J. Cell. Biochem., 118, 2587-2598 .
[Feng 2018] Feng, Z.; Li, Q.; Meng, R.; Yi, B.; Xu, Q. METTL3 regulates alternative splicing of MyD88 upon the lipopolysaccharide-induced inflammatory response in human dental pulp cells (2018), J. Cell. Mol. Med., 22, 2558-2568 .
[Lin 2016] Lin, S.; Choe, J.; Du, P.; Triboulet, R.; Gregory, R.I. The m(6)A methyltransferase METTL3 promotes translation in human cancer cells (2016), Mol. Cell, 62, 335-345 .
[Wang 2016a] Wang, P.; Doxtader, K.A.; Nam, Y. Structural basis for cooperative function of Mettl3 and Mettl14 methyltransferases (2016), Mol. Cell, 63, 306-317 .
[Liu 2014] Liu, J.; Yue, Y.; Han, D.; Wang, X.; Fu, Y.; Zhang, L.; Jia, G.; Yu, M.; Lu, Z.; Deng, X.; Dai, Q.; Chen, W.; He, C. A METTL3-METTL14 complex mediates mammalian nuclear RNA N6-adenosine methylation (2014), Nat. Chem. Biol., 10, 93-95 .
[Wang 2016b] Wang, X.; Feng, J.; Xue, Y.; Guan, Z.; Zhang, D.; Liu, Z.; Gong, Z.; Wang, Q.; Huang, J.; Tang, C.; Zou, T.; Yin, P. Structural basis of N(6)-adenosine methylation by the METTL3-METTL14 complex (2016), Nature, 534, 575-578 .
[Patil 2016] Patil, D.P.; Chen, C.K.; Pickering, B.F.; Chow, A.; Jackson, C.; Guttman, M.; Jaffrey, S.R. m(6)A RNA methylation promotes XIST-mediated transcriptional repression (2016), Nature, 537, 369-373 .
[Du 2018] Du, Y.; Hou, G.; Zhang, H.; Dou, J.; He, J.; Guo, Y.; Li, L.; Chen, R.; Wang, Y.; Deng, R.; Huang, J.; Jiang, B.; Xu, M.; Cheng, J.; Chen, G.Q.; Zhao, X.; Yu, J. SUMOylation of the m6A-RNA methyltransferase METTL3 modulates its function (2018), Nucleic Acids Res., 46, 5195-5208 .
[Huang 2018] Huang, J.; Dong, X.; Gong, Z.; Qin, L.; Yang, S.; Zhu, Y.; Wang, X.; Zhang, D.; Zou, T.; Yin, P.; Tang, C. Solution structure of the RNA recognition domain of METTL3-METTL14 N6-methyladenosine methyltransferase (2018), Protein Cell, 10, 272-284.
[Geula 2015] Geula, S.; Moshitch-Moshkovitz, S.; Dominissini, D.; Mansour, A.; Kol, N.; Salmon-Divon, M.; Hershkovitz, V.; Peer, E.; Mor, N.; Manor, Y.; Ben-Haim, M.; Eyal, E.; Yunger, S.; Pinto, Y.; Jaitin, D.; Viukov, S.; Rais, Y.; Krupalnik, V.; Chomsky, E.; Zerbib, M.; Maza, I.; Rechavi, Y.; Massarwa, R.; Hanna, S.; Amit, I.; Levanon, E.Y.; Amariglio, N.; Stern-Ginossar, N.; Novershtern, N.; Rechavi, G.; Hanna, J.H. m6A mRNA methylation facilitates resolution of naive pluripotency toward differentiation (2015), Science, 347, 1002-1006 .
[Miao 2019] Miao, W.; Chen, J.; Jia, L.; Ma, J.; Song, D. The m6A methyltransferase METTL3 promotes osteosarcoma progression by regulating the m6A level of LEF1 (2019), Biochem. Biophys. Res. Commun., 516, 719-725 .
[Xie 2019] Xie, W.; Ma, L.; Xu, Y.; Wang, B.; Li, S. METTL3 inhibits hepatic insulin sensitivity via N6-methyladenosine modification of Fasn mRNA and promoting fatty acid metabolism (2019), Biochem. Biophys. Res. Commun., 518, 120-126 .
[Wanna-Udom 2020] Wanna-Udom, S.; Terashima, M.; Lyu, H.; Ishimura, A.; Takino, T.; Sakari, M.; Tsukahara, T.; Suzuki, T. The m6A methyltransferase METTL3 contributes to transforming growth factor-beta-induced epithelial-mesenchymal transition of lung cancer cells through the regulation of JUNB (2020), Biochem. Biophys. Res. Commun., 524, 150-155 .
[Nakano 2020] Nakano, M.; Ondo, K.; Takemoto, S.; Fukami, T.; Nakajima, M. Methylation of adenosine at the N6 position post-transcriptionally regulates hepatic P450s expression (2020), Biochem. Pharmacol., 171, 113697 .
[Cai 2018] Cai, X.; Wang, X.; Cao, C.; Gao, Y.; Zhang, S.; Yang, Z.; Liu, Y.; Zhang, X.; Zhang, W.; Ye, L. HBXIP-elevated methyltransferase METTL3 promotes the progression of breast cancer via inhibiting tumor suppressor et-7g (2018), Cancer Lett., 415, 11-19 .
[Woodcock 2019] Woodcock, C.; Yu, D.; Hajian, T.; Li, J.; Huang, Y.; Dai, N.; Correa, I.J.; Wu, T.; Vedadi, M.; Zhang, X.; Cheng, X. Human MettL3-MettL14 complex is a sequence-specific DNA adenine methyltransferase active on single-strand and unpaired DNA in vitro (2019), Cell Discov., 5, 63 .
[Selberg 2019] Selberg, S.; Blokhina, D.; Aatonen, M.; Koivisto, P.; Siltanen, A.; Mervaala, E.; Kankuri, E.; Karelson, M. Discovery of small molecules that activate RNA methylation through cooperative binding to the METTL3-14-WTAP complex active site (2019), Cell Rep., 26, 3762-3771 .
[Zhang 2018] Zhang, Z.; Wang, M.; Xie, D.; Huang, Z.; Zhang, L.; Yang, Y.; Ma, D.; Li, W.; Zhou, Q.; Yang, Y.G.; Wang, X.J. METTL3-mediated N6-methyladenosine mRNA modification enhances long-term memory consolidation (2018), Cell Res., 28, 1050-1061 .
[Yao 2018] Yao, Q.; Sang, L.; Lin, M.; Yin, X.; Dong, W.; Gong, Y.; Zhou, B. Mettl3-Mettl14 methyltransferase complex regulates the quiescence of adult hematopoietic stem cells (2018), Cell Res., 28, 952-954 .
[Dorn 2019] Dorn, L.E.; Lasman, L.; Chen, J.; Xu, X.; Hund, T.J.; Medvedovic, M.; Hanna, J.H.; van Berlo, J.H.; Accornero, F. The N6-methyladenosine mRNA methylase METTL3 controls cardiac homeostasis and hypertrophy (2019), Circulation, 139, 533-545 .
[Chen 2018] Chen, M.; Wie, L.; Law, C.T.; Tsang, F.H.; Shen, J.; Cheng, C.L.; Tsang, L.H.; Ho, D.W.; Chiu, D.K.; Lee, J.M.; Wong, C.C.; Ng, I.O.; Wong, C.M. RNA N6-methyladenosine methyltransferase-like 3 promotes liver cancer progression through YTHDF2-dependent posttranscriptional silencing of SOCS2 (2018), Hepatology, 67, 2254-2270 .
[Liu 2015] Liu, J.; Yue, Y.; He, C. Preparation of human nuclear RNA m6A methyltransferases and demethylases and biochemical characterization of their catalytic activity (2015), Methods Enzymol., 560, 117-130 .
[Yu 2020] Yu, J.; Shen, L.; Liu, Y.; Ming, H.; Zhu, X.; Chu, M.; Lin, J. The m6A methyltransferase METTL3 cooperates with demethylase ALKBH5 to regulate osteogenic differentiation through NF-kappaB signaling (2020), Mol. Cell. Biochem., 463, 203-210 .
[Kobayashi 2018] Kobayashi, M.; Ohsugi, M.; Sasako, T.; Awazawa, M.; Umehara, T.; Iwane, A.; Kobayashi, N.; Okazaki, Y.; Kubota, N.; Suzuki, R.; Waki, H.; Horiuchi, K.; Hamakubo, T.; Kodama, T.; Aoe, S.; Tobe, K.; Kadowaki, T.; Ueki, K. The RNA methyltransferase complex of WTAP, METTL3, and METTL14 regulates mitotic clonal expansion in adipogenesis (2018), Mol. Cell. Biol., 38, e00116-18 .
[Lee 2019] Lee, H.; Bao, S.; Qian, Y.; Geula, S.; Leslie, J.; Zhang, C.; Hanna, J.H.; Ding, L. Stage-specific requirement for Mettl3-dependent m6A mRNA methylation during haematopoietic stem cell differentiation (2019), Nat. Cell Biol., 21, 700-709 .
[Wang 2019] Wang, H.; Hu, X.; Huang, M.; Liu, J.; Gu, Y.; Ma, L.; Zhou, Q.; Cao, X. Mettl3-mediated mRNA m6A methylation promotes dendritic cell activation (2019), Nat. Commun., 10, 1898 .
[Wu 2018] Wu, Y.; Xie, L.; Wang, M.; Xiong, Q.; Guo, Y.; Liang, Y.; Li, J.; Sheng, R.; Deng, P.; Wang, Y.; Zheng, R.; Jiang, Y.; Ye, L.; Chen, Q.; Zhou, X.; Lin, S.; Yuan, Q. Mettl3-mediated m6A RNA methylation regulates the fate of bone marrow mesenchymal stem cells and osteoporosis (2018), Nat. Commun., 9, 4772 .
[Alarcon 2015] Alarcon, C.R.; Lee, H.; Goodarzi, H.; Halberg, N.; Tavazoie, S.F. N6-methyladenosine marks primary microRNAs for processing. (2015), Nature, 519, 482-485 .
[Wang 2017] Wang, X.; Feng, J.; Xue, Y.; Guan, Z.; Zhang, D.; Liu, Z.; Gong, Z.; Wang, Q.; Huang, J.; Tang, C.; Zou, T.; Yin, P. Corrigendum Structural basis of N6-adenosine methylation by the METTL3-METTL14 complex (2017), Nature, 542, 260 .
[Hao 2019] Hao, H.; Hao, S.; Chen, H.; Chen, Z.; Zhang, Y.; Wang, J.; Wang, H.; Zhang, B.; Qiu, J.; Deng, F.; Guan, W. N6-methyladenosine modification and METTL3 modulate enterovirus 71 replication (2019), Nucleic Acids Res., 47, 362-374 .
[Xia 2019] Xia, T.; Wu, X.; Cao, M.; Zhang, P.; Shi, G.; Zhang, J.; Lu, Z.; Wu, P.; Cai, B.; Miao, Y.; Jiang, K. The RNA m6A methyltransferase METTL3 promotes pancreatic cancer cell proliferation and invasion (2019), Pathol. Res. Pract., 215, 152666 .
[Zhang 2019] Zhang, F.; Zhang, Y.C.; Liao, J.Y.; Yu, Y.; Zhou, Y.F.; Feng, Y.Z.; Yang, Y.W.; Lei, M.Q.; Bai, M.; Wu, H.; Chen, Y.Q. The subunit of RNA N6-methyladenosine methyltransferase OsFIP regulates early degeneration of microspores in rice. (2019), PLoS Genet., 15, e1008120 .
[Yu 2018] Yu, J.; Li, Y.; Wang, T.; Zhong, X. Modification of N6-methyladenosine RNA methylation on heat shock protein expression (2018), PLoS ONE, 13, e0198604 .